MNXR147252: D-Amino-acid:oxygen oxidoreductase (deaminating)

Reaction: NH4(+) (MNXM729302) + 2-Oxo acid (MNXM730326) + H2O2 (MNXM732620) = O2 (MNXM735438) + a D-alpha-amino acid (MNXM774) + H2O (WATER)
Not balanced or not checked.
Compounds:
- NH4(+) (MNXM729302; chebi:28938), H4N, charge 1, SMILES [H][N+]([H])([H])[H]
- 2-Oxo acid (MNXM730326; seedM:cpd11625), C2O3*, charge -1, SMILES [*]C(=O)C(=O)[O-]
- H2O2 (MNXM732620; chebi:16240), H2O2, charge 0, SMILES [H]OO[H]
- O2 (MNXM735438; chebi:15379), O2, charge 0, SMILES O=O
- a D-alpha-amino acid (MNXM774; chebi:59871), C2H4NO2*, charge 0, SMILES [*][C@@H]([NH3+])C(=O)[O-]
- H2O (WATER; mnx:WATER), H2O, charge 0, SMILES [H]O[H]
EC numbers: 1.4.3.3 (D-amino-acid oxidase)

The same reaction in each source database:
- ModelSEED rxn05978 (D-Amino-acid:oxygen oxidoreductase (deaminating); R01340): H2O + O2 + D-Amino acid = NH3 + H2O2 + 2-Oxo acid
